# nuclear envelope integral membrane protein
KEGG ortholog K27355
Symbol: NEMP, TMEM194

## Functional classification
KEGG Orthology (KO) > Not Included in Pathway or Brite > Unclassified: signaling and cellular processes > Structural proteins

## Genes in model organisms
Homo sapiens (human): NEMP2, NEMP1
Mus musculus (house mouse): Nemp1, Nemp2
Drosophila melanogaster (fruit fly): Nemp
Caenorhabditis elegans (nematode): nemp-1
Rattus norvegicus (rat): Nemp2, Nemp1
Danio rerio (zebrafish): nemp1, nemp2

## Cross-references
TC: 9.B.368.1

## References
Tsatskis Y et al. The NEMP family supports metazoan fertility and nuclear envelope stiffness. Sci Adv 6:eabb4591 (2020) doi:10.1126/sciadv.abb4591
